Pathway: lipoprotein biosynthesis (signal peptide cleavage)
Organism: Staphylococcus aureus (strain JH9)

Class: Protein modification

Member: Lipoprotein signal peptidase, gene lspA (SaurJH9_1255), UniProt A5IS81, EC 3.4.23.36
  Release of signal peptides from bacterial membrane prolipoproteins. Hydrolyzes -Xaa-Yaa-Zaa-|-(S,diacylglyceryl)Cys-, in which Xaa is hydrophobic (preferably Leu), and Yaa (Ala or Ser) and Zaa (Gly or Ala) have small, neutral side chains.
  Location: Cell membrane; Multi-pass membrane protein
  Evidence for the pathway: by sequence model
